Receptor: Col13a1
Organism: Mus musculus
Protein name: Collagen alpha-1(XIII) chain

Ligands in cell-cell communication lists:
- Fn1 (Fibronectin): listed by Baccin 2020, Cain 2020, CellTalkDB, ConnectomeDB2025, OmniPath ligrecextra, Skelly 2018; inferred from the human pair; ecm ligand; curators' verdict: correct; PMID 11956183
- Nid2 (Nidogen-2): listed by Baccin 2020, Cain 2020, CellTalkDB, ConnectomeDB2025, OmniPath ligrecextra, Skelly 2018; inferred from the human pair; ecm ligand; curators' verdict: correct; PMID 11956183
- Hspg2 (Basement membrane-specific heparan sulfate proteoglycan core protein): listed by Baccin 2020, Cain 2020, CellTalkDB, ConnectomeDB2025, Skelly 2018; inferred from the human pair; ecm ligand; curators' verdict: correct; PMID 11956183
- Nid1 (Nidogen-1): listed by Baccin 2020, Cain 2020, OmniPath ligrecextra, Skelly 2018; ecm ligand; curators' verdict: correct; PMID 11956183